aerobic respiration, electron transport chain
GO-CAM causal activity model. Organism: Saccharomyces cerevisiae S288C.

Steps, upstream to downstream:
1. quinol-cytochrome-c reductase activity, enabled by CPX-567 [direct assay: PMID 42299077]
   occurs in: mitochondrial inner membrane [PMID 42299077]

2. NADH dehydrogenase (ubiquinone) (non-electrogenic) activity, enabled by NDI1 [automatically integrated combinatorial: GO_REF:0000123]
   ubiquinone-6 + NADH(2-) => ubiquinol-6 + NAD(1-) [GO_REF:0000123]
   occurs in: cytosol [GO_REF:0000123]
   part of: aerobic electron transport chain [GO_REF:0000123]
   is causally upstream of step 5 (CPX-565 succinate dehydrogenase (quinone) activity) [automatically integrated combinatorial: GO_REF:0000123]

3. cytochrome-c oxidase activity, enabled by CPX-1721 [automatically integrated combinatorial: GO_REF:0000123]
   dioxygen + ferrocytochrome c => water + ferricytochrome c [GO_REF:0000123]
   occurs in: cytosol [GO_REF:0000123]
   part of: aerobic electron transport chain [GO_REF:0000123]
   provides input for step 4 (CPX-567 quinol-cytochrome-c reductase activity) [automatically integrated combinatorial: GO_REF:0000123]

4. quinol-cytochrome-c reductase activity, enabled by CPX-567 [automatically integrated combinatorial: GO_REF:0000123]
   ferricytochrome c + ubiquinol-6 => ferrocytochrome c + ubiquinone-6 [GO_REF:0000123]
   occurs in: cytosol [GO_REF:0000123]
   part of: aerobic electron transport chain [GO_REF:0000123]
   provides input for step 2 (NDI1 NADH dehydrogenase (ubiquinone) (non-electrogenic) activity) [automatically integrated combinatorial: GO_REF:0000123]; step 3 (CPX-1721 cytochrome-c oxidase activity) [automatically integrated combinatorial: GO_REF:0000123]; step 5 (CPX-565 succinate dehydrogenase (quinone) activity) [automatically integrated combinatorial: GO_REF:0000123]

5. succinate dehydrogenase (quinone) activity, enabled by CPX-565 [automatically integrated combinatorial: GO_REF:0000123]
   succinate(2-) + ubiquinone-6 => fumarate(2-) + ubiquinol-6 [GO_REF:0000123]
   occurs in: cytosol [GO_REF:0000123]
   part of: aerobic electron transport chain [GO_REF:0000123]
   provides input for step 4 (CPX-567 quinol-cytochrome-c reductase activity) [automatically integrated combinatorial: GO_REF:0000123]

Gene products: CPX-1721, CPX-565, CPX-567, NDI1